EC 2.6.1.44, alanine---glyoxylate transaminase (SABIO-RK enzyme)
Other names: AGT; alanine-glyoxylate aminotransferase; L-alanine:glyoxylate aminotransferase; alanine-glyoxylic aminotransferase; L-alanine-glycine transaminase
Class: Transferases > Transferring nitrogenous groups > Transaminases (aminotransferases)

Reactions measured:
- L-Alanine + Glyoxylate <-> Pyruvate + Glycine